Relations of Homo sapiens H2BC15 in PhosphoSitePlus, through Pathway Commons

H2BC15 has its phosphorylation controlled by AURKB [PMID 21253578, 22267324, 22617229, 24719451, 25884760, 27251275].